3-hydroxydesloratadine
Homo sapiens, Comparative Toxicogenomics Database, MeSH C482880

Interactions in context:
- UGT1A1 protein results in increased glucuronidation of 3-hydroxydesloratadine (PMID 15334623)
- UGT1A3 protein results in increased glucuronidation of 3-hydroxydesloratadine (PMID 15334623)
- UGT1A8 protein results in increased glucuronidation of 3-hydroxydesloratadine (PMID 15334623)
- UGT2B15 protein results in increased glucuronidation of 3-hydroxydesloratadine (PMID 15334623)
